EC 3.1.1.4: phospholipase A2 (BRENDA) (part 21 of 22)
Reaction: phosphatidylcholine + H2O = 1-acylglycerophosphocholine + a carboxylate

Protein in Vipera ammodytes: studied in [Rigoni 2008]
Natural substrates and products in Vipera ammodytes: the snake phospholipase A2 neurotoxins enter nerve terminals, bind specifically to mitochondria, and open their transition pores, overview. The action of SPANs is very specific for the presynaptic nerve terminals in vivo [Rigoni 2008]
Metals and ions in Vipera ammodytes: Ca2+ (required) [Rigoni 2008]
Localisation in Vipera ammodytes: extracellular [Rigoni 2008]
Source tissue in Vipera ammodytes: intracellular localization of SPANs in different primary neuronal cultures from rats and mice after application, fluorescent neurotoxin is not homogeneously distributed in the cytosol but rather localized to elongated, spaghetti-like structures that are clearly reminiscent of mitochondria, overview [Rigoni 2008]; venom [Rigoni 2008]
Names used in Vipera ammodytes: ammodytoxin A [Rigoni 2008]; phospholipase A2 neurotoxin [Rigoni 2008]; PLA2 neurotoxin [Rigoni 2008]; snake presynoptic phospholipase A2 neurotoxin [Rigoni 2008]; SPAN [Rigoni 2008]

Protein in Danio rerio: pla2g4a (P50392) [Naini 2016]
Function in Danio rerio: malfunction (loss of cpla2a expression or inhibition of cpla2a activity diminishes G1 progression through the cell cycle) [Naini 2016]; metabolism (through its phospholipase activity, the enzyme is a critical effector ofG1 phase progression through the cell cycle) [Naini 2016]; physiological function (cpla2a genes play an important role in the development of the brain region) [Naini 2016]; physiological function (the enzyme is a key mediator of inflammation and tumorigenesis) [Naini 2016]
Expression in Danio rerio: up-regulated (the transcript is readily detectable at 12 h postfertilization and continues to be expressed at similar level until 72 h, after which the expression declines dramatically. Protein expression is detectable at 12 h, with peak expression occurring between 24 and 34 h postfertilization) [Naini 2016]
Localisation in Danio rerio: cytosol [Naini 2016]
Source tissue in Danio rerio: brain (embryo, developing brain. The enzyme is moderately expressed in a cell cluster restricted to the forebrain and hindbrain with a clearer and more intense signal in the otic vesicles) [Naini 2016]
Application in Danio rerio: pharmacology (pharmacological targeting of the enzyme may have important therapeutic benefits in disease mechanisms that involve excessive cell proliferation, in particular, cancer and proliferative glomerulopathies) [Naini 2016]
Names used in Danio rerio: cPLA2alpha [Naini 2016]; phospholipase A2alpha [Naini 2016]

Protein in Pseudechis papuanus: Papuan black snake [Laing 1995]
Natural substrates and products in Pseudechis papuanus: phospholipids + H2O -> ? (myotoxicity) [Laing 1995]; phospholipids + H2O -> ? (presynaptic neurotoxicity of neutral PLA2) [Laing 1995]; phospholipids + H2O -> ? (cardiac toxicity) [Laing 1995]; phospholipids + H2O -> ? (hemolytic activity of basic PLA2) [Laing 1995]; phospholipids + H2O -> ? (influence on platelet aggregation) [Laing 1995]
Inhibitors (-) in Pseudechis papuanus: p-bromophenacyl bromide [Laing 1995]
Source tissue in Pseudechis papuanus: venom [Laing 1995]
Molecular weight in Pseudechis papuanus: 15000 Da (SDS-PAGE) [Laing 1995]
Purification in Pseudechis papuanus: fast protein liquid chromatography [Laing 1995]

Protein in Streptomyces cinnamoneus: studied in [Okawa 1976]
Natural substrates and products in Streptomyces cinnamoneus: phospholipids + H2O -> ? [Okawa 1976]
Substrates and products in Streptomyces cinnamoneus: phosphatidylcholine + H2O -> 1-acylglycerophosphocholine + fatty acid [Okawa 1976]; phosphatidylethanolamine + H2O -> 1-acylglycerophosphorylethanolamine + fatty acid [Okawa 1976]
Metals and ions in Streptomyces cinnamoneus: Ca2+ [Okawa 1976]
Activators (+) in Streptomyces cinnamoneus: deoxycholate [Okawa 1976]
Inhibitors (-) in Streptomyces cinnamoneus: sodium deoxycholate (inhibitory at higher concentrations) [Okawa 1976]
Specific activity in Streptomyces cinnamoneus: 1.05 µmol/min/mg (substrate: phosphatidylcholine) [Okawa 1976]
pH optimum in Streptomyces cinnamoneus: 7 (substrate: phosphatidylcholine) [Okawa 1976]
Purification in Streptomyces cinnamoneus: column chromatography, isoelectric focusing, 113fold [Okawa 1976]

Protein in Hydrophis hardwickii: Sea snake [Yang 2003]
Substrates and products in Hydrophis hardwickii: phosphatidylcholine + H2O -> 1-acylglycerophosphocholine + fatty acid [Yang 2003]
Specific activity in Hydrophis hardwickii: 17 µmol/min/mg (native enzyme) [Yang 2003]; 29 µmol/min/mg (recombinant enzyme) [Yang 2003]
Source tissue in Hydrophis hardwickii: venom [Yang 2003]
Variants in Hydrophis hardwickii: D49K (5% enzymatic activity) [Yang 2003]; H48N (no enzymatic activity) [Yang 2003]
Molecular weight in Hydrophis hardwickii: 14000 Da (SDS-PAGE) [Yang 2003]
pI in Hydrophis hardwickii: 7.8 (calculated from amino acid sequence) [Yang 2003]
Cloning in Hydrophis hardwickii: PLA2-9 [Yang 2003]

Protein in Priestia megaterium: A7LGL2 (gene meg A) [Kiss 2008]
Natural substrates and products in Priestia megaterium: product: Bacillus megaterium 216 produces the bacteriocin megacin A-216, which leads to lysis of the producer cell and kills Bacillus megaterium and a few other bacterial species. [Kiss 2008]
Subunits in Priestia megaterium: Purified biologically active megacin A-216 preparations contain three proteins. The largest protein is the full-length translation product of the megA gene, whereas the two shorter proteins are fragments of the long protein created by cleavage between Gln-185 and Val-186. [Kiss 2008]
Molecular weight in Priestia megaterium: 66000 Da (gel filtration, native molecular mass is consistent with an alpha2beta2, alpha beta gamma or gamma2 composition. The largest protein (gamma chain) is the full-length product of ORF293A, whereas the shorter alpha and beta chains appear to be products of proteolytic cleavage between Gln-185 and Val-186 of the gamma chain.) [Kiss 2008]
Stability in Priestia megaterium: stored at -80°C for several months with only slight loss of biological activity [Kiss 2008]
Cloning in Priestia megaterium: Phenotypes (megacin production and effect of UV irradiation) of the primary clone carrying the recombinant plasmid pMGC1 are similar to those observed with the parental Bacillus megaterium 216 strain. The Bacillus megaterium clone (pMGC3) carrying the 5494-bp HindIII subfragment of the original 10 kb insert exhibits a wider inhibitory zone around noninduced colonies. [Kiss 2008]
Purification in Priestia megaterium: all steps are performed at 4°C, precipitation, gel filtration [Kiss 2008]
Names used in Priestia megaterium: megacin A-216 [Kiss 2008]; phospholipase A2 [Kiss 2008]; PLA2 [Kiss 2008]

Protein in Scolopendra viridis: studied in [Gonzalez-Morales 2009]
Substrates and products in Scolopendra viridis: egg yolk + H2O -> ? (Scol/Pla contains conserved residues in positions His46, Asp47 and Tyr50 found to be important for the catalytic activity, and contains five disulfide bridges) [Gonzalez-Morales 2009]
Metals and ions in Scolopendra viridis: Ca2+ (required for catalysis, Scol/Pla contains Gly30 and Gly33, which may be sites for calcium binding) [Gonzalez-Morales 2009]
Source tissue in Scolopendra viridis: venom [Gonzalez-Morales 2009]; venom gland [Gonzalez-Morales 2009]
Molecular weight in Scolopendra viridis: 13750 Da (mass spectrometry or calculated from sequence) [Gonzalez-Morales 2009]
Cloning in Scolopendra viridis: from cDNA library prepared from mRNA of the venomous glands [Gonzalez-Morales 2009]
Purification in Scolopendra viridis: from soluble venom by high performance liquid chromatography, to homogeneity [Gonzalez-Morales 2009]
Names used in Scolopendra viridis: phospholipase A2 [Gonzalez-Morales 2009]; Scol/Pla [Gonzalez-Morales 2009]

Protein in Aspergillus oryzae: AoplaA (C7G4B6) [Kotani 2016]
Substrates and products in Aspergillus oryzae: 1-palmitoyl-2-oleoyl-phosphatidylethanolamine + H2O -> 1-palmitoyl-lysophosphatidylethanolamine + oleate (phosphatidylethanolamine-specific activity. The enzyme displays phospholipases A2 activity to phosphatidylethanolamine, but not to other phospholipids and generates 1-acylated lyso-phosphatidylethanolamine) [Kotani 2016]
Metals and ions in Aspergillus oryzae: Ca2+ (free Ca2+ enhances the activity of mAoPlaA, but even without the added Ca2+ or in the presence of EGTA to chelate free Ca2+, mAoPlaA displays more than 20% of maximum activity) [Kotani 2016]
Function in Aspergillus oryzae: malfunction (the AoplaA-disruption strain displays increased content of cardiolipin) [Kotani 2016]; metabolism (the enzyme is involved in the maintenance of mitochondrial phospholipid composition) [Kotani 2016]
Localisation in Aspergillus oryzae: mitochondrion [Kotani 2016]
Variants in Aspergillus oryzae: R238A (the activity of the R238A mutant isx0140% of that of wild type enzyme. The growth of the strain overexpressing R238A is similar to that of the strain overexpressing wild type AoPlaA, presumably because the residual activity of R238A is sufficient to cause growth retardation) [Kotani 2016]; S266A (mutation abolishes the enzyme activity) [Kotani 2016]
Cloning in Aspergillus oryzae: expression in Escherichia coli [Kotani 2016]
Names used in Aspergillus oryzae: mAoPlaA [Kotani 2016]

Protein in Trematomus bernacchii: studied in [Fisher 2018]
Substrates and products in Trematomus bernacchii: 1,2-dipalmitoyl-sn-phosphatidylcholine + H2O -> 1-palmitoyl-sn-phosphatidylcholine + palmitate (the catalytic site for aiPLA2 activity is an S32-H26-D140 triad) [Fisher 2018]
Metals and ions in Trematomus bernacchii: Ca2+-independent enzyme [Fisher 2018]
Inhibitors (-) in Trematomus bernacchii: diethyl 4-nitrophenyl phosphate [Fisher 2018]; no inhibition by bromoenol lactone [Fisher 2018]
Function in Trematomus bernacchii: physiological function (the enzyme has important physiological roles in the repair of peroxidized cell membranes, and in the activation of NADPH oxidase type 2) [Fisher 2018]
Localisation in Trematomus bernacchii: cytosol [Fisher 2018]
Names used in Trematomus bernacchii: aiPLA2 [Fisher 2018]; peroxiredoxin 6 [Fisher 2018]; Prdx6 [Fisher 2018]

Protein in Xenopus tropicalis: pla2g4a (B1WAZ6) [Fisher 2018]
Substrates and products in Xenopus tropicalis: 1,2-dipalmitoyl-sn-phosphatidylcholine + H2O -> 1-palmitoyl-sn-phosphatidylcholine + palmitate (the catalytic site for aiPLA2 activity is an S32-H26-D140 triad) [Fisher 2018]
Metals and ions in Xenopus tropicalis: Ca2+-independent enzyme [Fisher 2018]
Inhibitors (-) in Xenopus tropicalis: diethyl 4-nitrophenyl phosphate [Fisher 2018]; no inhibition by bromoenol lactone [Fisher 2018]
Function in Xenopus tropicalis: physiological function (the enzyme has important physiological roles in the repair of peroxidized cell membranes, and in the activation of NADPH oxidase type 2) [Fisher 2018]
Localisation in Xenopus tropicalis: cytosol [Fisher 2018]
Names used in Xenopus tropicalis: aiPLA2 [Fisher 2018]; peroxiredoxin 6 [Fisher 2018]; Prdx6 [Fisher 2018]

Protein in Laticauda semifasciata: Sea snake [Yoshida 1979]
Natural substrates and products in Laticauda semifasciata: phospholipids + H2O -> ? [Yoshida 1979]
Substrates and products in Laticauda semifasciata: phosphatidylcholine + H2O -> 1-acylglycerophosphocholine + fatty acid [Yoshida 1979]
Metals and ions in Laticauda semifasciata: Ca2+ [Yoshida 1979]
Activators (+) in Laticauda semifasciata: reaction products are stimulating [Yoshida 1979]
Source tissue in Laticauda semifasciata: venom [Yoshida 1979]
Molecular weight in Laticauda semifasciata: 14000 Da (SDS-PAGE) [Yoshida 1979]
pH optimum in Laticauda semifasciata: 7.6-8.2 (substrate: lecithin) [Yoshida 1979]
Purification in Laticauda semifasciata: homogenous state [Yoshida 1979]

Protein in Lachesis muta: studied in [Fuly 2002]
Natural substrates and products in Lachesis muta: inhibits platelet aggregation induced by collagen and ADP [Fuly 2002]
Inhibitors (-) in Lachesis muta: 4-bromophenacyl bromide (abolishes inhibitory effect upon collagen- and ADP-induced platelet aggregation and the edematogenic effect) [Fuly 2002]
Source tissue in Lachesis muta: venom [Fuly 2002]
Molecular weight in Lachesis muta: 18000 Da [Fuly 2002]
pI in Lachesis muta: 4.7-4.8 (isoform lm-PLA2-I, isoelectric focusing, pH gradient pH 2.5-6.5 and pH 3-10) [Fuly 2002]; 5.4 (isoform lm-PLA2-II, isoelectric focusing, pH gradient pH 2.5-6.5 and pH 3-10) [Fuly 2002]
Names used in Lachesis muta: LM-PLA2-I [Fuly 2002]; LM-PLA2-II [Fuly 2002]

Protein in Bothrops spp.: studied in [Andriao-Escarso 2000]
Substrates and products in Bothrops spp.: enzyme has indirect haemolytic, anticoagulant, myotoxic and cytotoxic activity [Andriao-Escarso 2000]
Inhibitors (-) in Bothrops spp.: 2-nitrobenzenesulfonyl fluoride (BthTX-I: myotoxic activity reduced to 75% and the cytotoxic activity reduced to 76%) [Andriao-Escarso 2000]; 4-bromophenacyl bromide (BthTX-II: loses most of its catalytic, indirect haemolytic, anticoagulant, myotoxic and cytotoxic activity, BthTX-I: myotoxic activity reduced to 50% and the cytotoxic activity reduced to 13%) [Andriao-Escarso 2000]; o-nitrophenylsulfonyl chloride (BthTX-I: myotoxic activity reduced to 65% and the cytotoxic activity reduced to 58%) [Andriao-Escarso 2000]; Rose bengal (BthTX-I: myotoxic activity reduced to 20% and the cytotoxic activity reduced to 0.5%) [Andriao-Escarso 2000]
Specific activity in Bothrops spp.: BthTX-I has no enzymatic activity [Andriao-Escarso 2000]; 37.08 µmol/min/mg (BthTX-II) [Andriao-Escarso 2000]
Source tissue in Bothrops spp.: venom [Andriao-Escarso 2000]

Protein in Protobothrops jerdonii: Q8JIY9 [Lu 2002]
Natural substrates and products in Protobothrops jerdonii: induces edema, has haemolytic activity and inhibits ADP-induced rabbit platelet aggregation [Lu 2002]
Substrates and products in Protobothrops jerdonii: phosphatidylcholine + H2O -> 1-acylglycerophosphocholine + fatty acid [Lu 2002]
Metals and ions in Protobothrops jerdonii: Ca2+ (dependent) [Lu 2002]
Specific activity in Protobothrops jerdonii: 39.4 µmol/min/mg [Lu 2002]
Source tissue in Protobothrops jerdonii: venom [Lu 2002]
Molecular weight in Protobothrops jerdonii: 15000 Da (SDS-PAGE) [Lu 2002]
pI in Protobothrops jerdonii: 5.5 (isoelectric focusing, pH gradient 3-10) [Lu 2002]
Names used in Protobothrops jerdonii: jerdoxin [Lu 2002]

Protein in Bitis gabonica: studied in [Burke 2009a]
Natural substrates and products in Bitis gabonica: the phospholipase A2 superfamily consists of many different groups of enzymes that catalyze the hydrolysis of the sn-2 ester bond in a variety of different phospholipids, products of the hydrolysis of the sn-2 ester bond of phospholipid are a free fatty acid and lysophospholipid [Burke 2009a]
Metals and ions in Bitis gabonica: Ca2+ (required by sPLA2) [Burke 2009a]
Localisation in Bitis gabonica: extracellular (group IIB sPLA2) [Burke 2009a]
Source tissue in Bitis gabonica: venom [Burke 2009a]
Names used in Bitis gabonica: Ca2+-independent iPLA2 [Burke 2009a]; cytosolic cPLA2 [Burke 2009a]; PLA2 [Burke 2009a]; secreted sPLA2 [Burke 2009a]

Protein in Crotalus sp.: studied in [Burke 2009a]
Natural substrates and products in Crotalus sp.: the phospholipase A2 superfamily consists of many different groups of enzymes that catalyze the hydrolysis of the sn-2 ester bond in a variety of different phospholipids, products of the hydrolysis of the sn-2 ester bond of phospholipid are a free fatty acid and lysophospholipid [Burke 2009a]
Metals and ions in Crotalus sp.: Ca2+ (required by sPLA2) [Burke 2009a]
Localisation in Crotalus sp.: extracellular (group IIA sPLA2) [Burke 2009a]
Source tissue in Crotalus sp.: venom [Burke 2009a]
Names used in Crotalus sp.: Ca2+-independent iPLA2 [Burke 2009a]; cytosolic cPLA2 [Burke 2009a]; PLA2 [Burke 2009a]; secreted sPLA2 [Burke 2009a]

Protein in Ophiophagus hannah: king cobra [Chiou 1995, Xu 2003]
Natural substrates and products in Ophiophagus hannah: phospholipids + H2O -> ? [Chiou 1995]
Substrates and products in Ophiophagus hannah: 1-palmitoyl-2-oleoylphosphatidylcholine + H2O -> 1-palmitoyl-glycerophosphocholine + oleic acid [Chiou 1995]
Inhibitors (-) in Ophiophagus hannah: p-bromophenacyl bromide (Oh-DE-2) [Chiou 1995]
Source tissue in Ophiophagus hannah: venom [Chiou 1995, Xu 2003]
Molecular weight in Ophiophagus hannah: 14000 Da (Oh-DE-2, SDS-PAGE and gel filtration) [Chiou 1995]
Crystal structure in Ophiophagus hannah: acidic PLA2-II, hanging drop vapor diffusion method [Xu 2003]
Purification in Ophiophagus hannah: column chromatography, Oh-DE-2, Oh-DE-5 and Oh-DE-6 [Chiou 1995]

Protein in Gloydius shedaoensis: var. Zhao [Jin 2004]
Natural substrates and products in Gloydius shedaoensis: enzyme inhibits platelet aggregation which is induced by 1 mmol/l ADP, with IC50 of 6 mmol/l [Jin 2004]
Source tissue in Gloydius shedaoensis: venom [Jin 2004]
Subunits in Gloydius shedaoensis: x * 19000, SDS-PAGE, x * 13649, calculated [Jin 2004]
Molecular weight in Gloydius shedaoensis: 13649 Da (x * 19000, SDS-PAGE, x * 13649, calculated) [Jin 2004]; 19000 Da (x * 19000, SDS-PAGE, x * 13649, calculated) [Jin 2004]
pI in Gloydius shedaoensis: 3.5 (isoelectric focusing) [Jin 2004]; 4.39 (calculated) [Jin 2004]

Protein in Gloydius ussuriensis: studied in [Bao 2005]
Natural substrates and products in Gloydius ussuriensis: despite all features of a class II phospholipase A2, enzyme does not show phospholipase and hemorrhagic activity, but weak toxic and anticoagulant activity [Bao 2005]
Source tissue in Gloydius ussuriensis: venom [Bao 2005]
Subunits in Gloydius ussuriensis: x * 13881, mass spectrometry, x * 17000, SDS-PAGE [Bao 2005]
Molecular weight in Gloydius ussuriensis: 13881 Da (x * 13881, mass spectrometry, x * 17000, SDS-PAGE) [Bao 2005]; 17000 Da (x * 13881, mass spectrometry, x * 17000, SDS-PAGE) [Bao 2005]
pI in Gloydius ussuriensis: 8.6 (isoelectric focusing) [Bao 2005]
Names used in Gloydius ussuriensis: Gln49-PLA2 [Bao 2005]

Protein in Micrurus dumerilii carinicauda: studied in [Belo 2005]
Natural substrates and products in Micrurus dumerilii carinicauda: enzyme produces neuromuscular blockade in vertebrate nerve-muscle preparations without involving cholinergic nicotinic receptors [Belo 2005]
Source tissue in Micrurus dumerilii carinicauda: venom [Belo 2005]
Subunits in Micrurus dumerilii carinicauda: x * 15000, SDS-PAGE, x * 15552, calculated [Belo 2005]; complete amino acid sequence [Belo 2005]
Molecular weight in Micrurus dumerilii carinicauda: 15000 Da (x * 15000, SDS-PAGE, x * 15552, calculated) [Belo 2005]; 15552 Da (x * 15000, SDS-PAGE, x * 15552, calculated) [Belo 2005]
Names used in Micrurus dumerilii carinicauda: MiDCA1 [Belo 2005]

Protein in Protoparvovirus: studied in [Burke 2009a]
Natural substrates and products in Protoparvovirus: the phospholipase A2 superfamily consists of many different groups of enzymes that catalyze the hydrolysis of the sn-2 ester bond in a variety of different phospholipids, products of the hydrolysis of the sn-2 ester bond of phospholipid are a free fatty acid and lysophospholipid [Burke 2009a]
Metals and ions in Protoparvovirus: Ca2+ (required by sPLA2) [Burke 2009a]
Localisation in Protoparvovirus: extracellular (group XIII sPLA2) [Burke 2009a]
Names used in Protoparvovirus: Ca2+-independent iPLA2 [Burke 2009a]; cytosolic cPLA2 [Burke 2009a]; PLA2 [Burke 2009a]; secreted sPLA2 [Burke 2009a]

Protein in Acanthophis rugosus: death adder [Wickramaratna 2003]
Natural substrates and products in Acanthophis rugosus: enzyme causes myotoxicity but no significant neurotoxicity [Wickramaratna 2003]
Substrates and products in Acanthophis rugosus: 1,2-dithio-deheptanoyl phosphatidylcholine + H2O -> ? [Wickramaratna 2003]
Inhibitors (-) in Acanthophis rugosus: 4-bromophenacyl bromide (1.8 mM, prevents myotoxicity caused by the enzyme) [Wickramaratna 2003]
Source tissue in Acanthophis rugosus: venom [Wickramaratna 2003]
Molecular weight in Acanthophis rugosus: 13810 Da (mass spectrometry) [Wickramaratna 2003]
Names used in Acanthophis rugosus: Acanmyotoxin-1 [Wickramaratna 2003]

Protein in Millepora platyphylla: studied in [Radwan 2004]
Natural substrates and products in Millepora platyphylla: enzyme has hemolytic activity with red blood cells, which is greatly inhibited by phosphatidylcholines [Radwan 2004]
Substrates and products in Millepora platyphylla: sn-2-arachidonyl phosphatidylcholine + H2O -> phosphatidylcholine + arachidonate [Radwan 2004]
Source tissue in Millepora platyphylla: venom [Radwan 2004]
Subunits in Millepora platyphylla: x * 32500, SDS-PAGE [Radwan 2004]
Molecular weight in Millepora platyphylla: 32500 Da (x * 32500, SDS-PAGE) [Radwan 2004]
Names used in Millepora platyphylla: milleporin-1 [Radwan 2004]

Protein in Oxyuranus scutellatus: studied in [Quiros 2007]
Inhibitors (-) in Oxyuranus scutellatus: AnMIP (a PLA2 inhibitor isolated from Atropoides nummifer plasma, inhibitor protein DNA and amino acid sequence determination and phylogenetic analysis, 22247-22301 Da, pI 4.1-4.7, trimeric structure, inhibitory profile, overview) [Quiros 2007]
Localisation in Oxyuranus scutellatus: extracellular [Quiros 2007]
Source tissue in Oxyuranus scutellatus: venom [Quiros 2007]
Names used in Oxyuranus scutellatus: the enzyme belongs to the group I PLA2s [Quiros 2007]; PLA2 [Quiros 2007]; taipoxin [Quiros 2007]

Protein in Cricetulus griseus: studied in [Nakamura 2015]
Inhibitors (-) in Cricetulus griseus: sphingomyelin [Nakamura 2015]
Function in Cricetulus griseus: physiological function (increased levels of secretory phospholipase A2 activity is involved in various neurodegenerative diseases) [Nakamura 2015]
Localisation in Cricetulus griseus: plasma membrane (sphingomyelin regulates the activity of secretory phospholipase A2 in the plasma membrane) [Nakamura 2015]
Source tissue in Cricetulus griseus: CHO-LY-B cell (mutant cell, deficient in sphingolipid synthesis) [Nakamura 2015]
Names used in Cricetulus griseus: secretory phospholipase A2 [Nakamura 2015]; sPLA2 [Nakamura 2015]

Protein in Bothrops atrox: studied in [Kanashiro 2002]
Natural substrates and products in Bothrops atrox: involved in mast cell degranulation, creatinine kinase release, causes edema and myonecrosis, edema induction is not dependent on the catalytic activity if the enzyme [Kanashiro 2002]
Source tissue in Bothrops atrox: venom [Kanashiro 2002]
Molecular weight in Bothrops atrox: 15000 Da (SDS-PAGE) [Kanashiro 2002]
pI in Bothrops atrox: 6.9 (BaPLA2III, isoelectric focusing, pH gradient 2.5-9.5) [Kanashiro 2002]; 9.1 (BaPLA2I, isoelectric focusing, pH gradient 2.5-9.5) [Kanashiro 2002]

Protein in Bungarus sindanus: studied in [Moin 2011]
Metals and ions in Bungarus sindanus: Ca2+ (the enzyme activity increases with increase in Ca2+ concentration, the addition of Mg2+ with Ca2+ increases while the addition of Ba2+ with Ca2+ decreases the enzymatic activity) [Moin 2011]
Source tissue in Bungarus sindanus: venom [Moin 2011]
pH range in Bungarus sindanus: 8-9.5 [Moin 2011]
Purification in Bungarus sindanus: Vydac C18 HPLC column chromatography and Sephadex G-75 gel filtration [Moin 2011]
Names used in Bungarus sindanus: PLA2 [Moin 2011]

Protein in Mesobuthus tamulus: Q6T178 (Indian red scorpion) [Hariprasad 2011]
Metals and ions in Mesobuthus tamulus: Ca2+ (essential for activity) [Hariprasad 2011]
Inhibitors (-) in Mesobuthus tamulus: Ala-Arg-Ser-Ala-Arg [Hariprasad 2011]
Names used in Mesobuthus tamulus: group III Glu62-phospholipase A2 [Hariprasad 2011]; secretory phospholipase A2 [Hariprasad 2011]; sPLA2: [Hariprasad 2011]

Protein in Triticum turgidum subsp. durum: sPLA2III (M1GL46) [Verlotta 2014]
Substrates and products in Triticum turgidum subsp. durum: 1-palmitoyl-2-linoleoyl-sn-glycero-3-phosphocholine + H2O -> 1-palmitoyl-sn-glycero-3-phosphocholine + linoleic acid [Verlotta 2014]
Cloning in Triticum turgidum subsp. durum: expression in Escherichia coli [Verlotta 2014]
Application in Triticum turgidum subsp. durum: synthesis (protocol for the overexpression ofisoform PLA2III in Escherichia coli in the form of inclusion bodies, and for its purification and refolding using the Gateway system (Invitrogen) for the expression of a large quantity of the mature with an N-terminal His-tag, and Ni-affinity chromatography for purification. The purified recombinant PLA2III fusion protein is then refolded using a step-wise dialysis approach. About 40 mg purified and active protein is obtained from 1 l of cell culture) [Verlotta 2014]
Names used in Triticum turgidum subsp. durum: PLA2III [Verlotta 2014]; secretory phospholipase A2 [Verlotta 2014]

Protein in Pyrococcus horikoshii OT-3: studied in [Feng 2000]
Substrates and products in Pyrococcus horikoshii OT-3: 1-hexadecanoyl-2-[N-(7-nitrobenz-2-oxa-1,3-diazol-4-yl)aminohexanoyl]-sn-glycero-3-phosphocholine + H2O -> 1-hexadecanoyl-sn-glycero-3-phosphocholine + 6-[(7-nitro-2,1,3-benzoxadiazol-4-yl)amino]hexanoic acid (sensitive fluorescent substrate that is stable at 95°C) [Feng 2000]; 1-palmitoyl-2-arachidonoyl-sn-glycero-3-phosphocholine + H2O -> 1-palmitoyl-sn-glycero-3-phosphocholine + arachidonate (the enzyme has similar activities toward 1-palmitoyl-2-arachidonoyl-sn-glycero-3-phosphocholine and 1-palmitoyl-2-arachidonoyl-sn-glycero-3-phosphoethanolamine) [Feng 2000]; 1-palmitoyl-2-linoleoyl-sn-glycero-3-phosphocholine + H2O -> 1-palmitoyl-sn-glycero-3-phosphocholine + linoleate (the enzyme has similar activities toward 1-palmitoyl-2-arachidonoyl-sn-glycero-3-phosphocholine and 1-palmitoyl-2-arachidonoyl-sn-glycero-3-phosphoethanolamine) [Feng 2000]; 1-palmitoyl-2-oleoyl-sn-glycero-3-phosphocholine + H2O -> 1-palmitoyl-sn-glycero-3-phosphocholine + oleate (the enzyme has similar activities toward 1-palmitoyl-2-arachidonoyl-sn-glycero-3-phosphocholine and 1-palmitoyl-2-arachidonoyl-sn-glycero-3-phosphoethanolamine) [Feng 2000]; no fatty acid is produced by the cell lysate when trimyristin, tristearin, or triolein is incubated at 90°C overnight. Therefore, no thermostable lipase activity is observed in the PLA2 from Pyrococcus horikoshii [Feng 2000]

References:
[Chiou 1995] Chiou, J.Y.; Chang, L.S.; Chen, L.N.; Chang, C.C. Purification and characterization of a novel phospholipase A2 from King Cobra (Ophiophagus hannah) venom (1995), J. Protein Chem., 14, 451-456.
[Laing 1995] Laing, G.D.; Kamiguti, A.S.; Wilkinson, M.C.; Lowe, G.M.; Theakston, R.D.G. Characterisation of a phospholipase A2 from the venom of the Papuan black snake (Pseudechis papuanus) (1995), Biochim. Biophys. Acta, 1250, 137-143.
[Yoshida 1979] Yoshida, H.; Kudo, T.; Shinkai, W.; Tamiya, N. Phospholipase A of sea snake Laticauda semifasciata venom (1979), J. Biochem., 85, 379-388.
[Okawa 1976] Okawa, Y.; Yamaguchi, T. Purification and some properties of phospholipase A from Streptomyces cinnamomeus (1976), Agric. Biol. Chem., 40, 437-438.
[Xu 2003] Xu, S.; Gu, L.; Wang, Q.; Shu, Y.; Song, S.; Lin, Z. Structure of a king cobra phospholipase A2 determined from a hemihedrally twinned crystal (2003), Acta Crystallogr. Sect. D, 59, 1574-1581.
[Fuly 2002] Fuly, A.L.; de Miranda, A.L.; Zingali, R.B.; Guimaraes, J.A. Purification and characterization of a phospholipase A2 isoenzyme isolated from Lachesis muta snake venom (2002), Biochem. Pharmacol., 63, 1589-1597.
[Kanashiro 2002] Kanashiro, M.M.; Escocard, R.d.C.M.; Petretski, J.H.; Prates, M.V.; Alves, E.W.; Machado, O.L.T.; Dias da Silva, W.; Kipnis, T.L. Biochemical and biological properties of phospholipases A2 from Bothrops atrox snake venom (2002), Biochem. Pharmacol., 64, 1179-1186.
[Andriao-Escarso 2000] Andriao-Escarso, S.H.; Soares, A.M.; Rodrigues, V.M.; Angulo, Y.; Diaz, C.; Lomonte, B.; Gutierrez, J.M.; Giglio, J.R. Myotoxic phospholipases A2 in Bothrops snake venoms: effect of chemical modifications on the enzymatic and pharmacological properties of bothropstoxins from Bothrops jararacussu (2000), Biochimie, 82, 755-763.
[Wickramaratna 2003] Wickramaratna, J.C.; Fry, B.G.; Aguilar, M.I.; Kini, R.M.; Hodgson, W.C. Isolation and pharmacological characterization of a phospholipase A2 myotoxin from the venom of the Irian Jayan death adder (Acanthophis rugosus) (2003), Br. J. Pharmacol., 138, 333-342.
[Lu 2002] Lu, Q.M.; Jin, Y.; Wei, J.F.; Li, D.S.; Zhu, S.W.; Wang, W.Y.; Xiong, Y.L. Characterization and cloning of a novel phospholipase A2 from the venom of Trimeresurus jerdonii snake (2002), Toxicon, 40, 1313-1319.
[Yang 2003] Yang, W.L.; Peng, L.S.; Zhong, X.F.; Wei, J.W.; Jiang, X.Y.; Ye, L.T.; Zou, L.; Tu, H.B.; Wu, W.Y.; Xu, A.L. Functional expression and characterization of a recombinant phospholipase A2 from sea snake Lapemis hardwickii as a soluble protein in E. coli (2003), Toxicon, 41, 713-721.
[Jin 2004] Jin, Q.; Yang, L.X.; Jiao, H.M.; Lu, B.; Wu, Y.Q.; Zhou, Y.C. Purification, gene cloning and expression of an acidic phospholipase A2 from Agkistrodon shedaoensis Zhao (2004), Acta Biochim. Biophys. Sin., 36, 27-32.
[Radwan 2004] Radwan, F.F.; Aboul-Dahab, H.M. Milleporin-1, a new phospholipase A2 active protein from the fire coral Millepora platyphylla nematocysts (2004), Comp. Biochem. Physiol. C, 139, 267-272.
[Bao 2005] Bao, Y.; Bu, P.; Jin, L.; Hongxia, W.; Yang, Q.; An, L. Purification, characterization and gene cloning of a novel phospholipase A2 from the venom of Agkistrodon blomhoffii ussurensis (2005), Int. J. Biochem. Cell Biol., 37, 558-565.
[Belo 2005] Belo, C.A.; Leite, G.B.; Toyama, M.H.; Marangoni, S.; Corrado, A.P.; Fontana, M.D.; Southan, A.; Rowan, E.G.; Hyslop, S.; Rodrigues-Simioni, L. Pharmacological and structural characterization of a novel phospholipase A2 from Micrurus dumerilii carinicauda venom (2005), Toxicon, 46, 736-750.
[Quiros 2007] Quiros, S.; Alape-Giron, A.; Angulo, Y.; Lomonte, B. Isolation, characterization and molecular cloning of AnMIP, a new alpha-type phospholipase A2 myotoxin inhibitor from the plasma of the snake Atropoides nummifer (Viperidae: Crotalinae) (2007), Comp. Biochem. Physiol. B, 146, 60-68.
[Burke 2009a] Burke, J.E.; Dennis, E.A. Phospholipase A2 biochemistry (2009), Cardiovasc. Drugs Ther., 23, 49-59.
[Kiss 2008] Kiss, A.; Baliko, G.; Csorba, A.; Chuluunbaatar, T.; Medzihradszky, K.F.; Alfoeldi, L. Cloning and characterization of the DNA region responsible for Megacin A-216 production in Bacillus megaterium 216 (2008), J. Bacteriol., 190, 6448-6457.
[Rigoni 2008] Rigoni, M.; Paoli, M.; Milanesi, E.; Caccin, P.; Rasola, A.; Bernardi, P.; Montecucco, C. Snake phospholipase A2 neurotoxins enter neurons, bind specifically to mitochondria, and open their transition pores (2008), J. Biol. Chem., 283, 34013-34020.
[Gonzalez-Morales 2009] Gonzalez-Morales, L.; Diego-Garcia, E.; Segovia, L.; Gutierrez, M.d.e.l..C.; Possani, L.D. Venom from the centipede Scolopendra viridis Say: purification, gene cloning and phylogenetic analysis of a phospholipase A2 (2009), Toxicon, 54, 8-15.
[Moin 2011] Moin, S.; Rainer, M.; Waheed, H.; Stasyk, T.; Huber, L.; Lottspeich, F.; Bonn, G. Purification and characterization of a phospholipase A2 and identification of a kappa bungarotoxin from Bungarus sindanus sindanus (Sindhi Krait) snake venom (2011), Curr. Anal. Chem., 7, 176-183.
[Hariprasad 2011] Hariprasad, G.; Kumar, M.; Srinivasan, A.; Kaur, P.; Singh, T.P.; Jithesh, O. Structural analysis of a group III Glu62-phospholipase A2 from the scorpion, Mesobuthus tamulus: Targeting and reversible inhibition by native peptides (2011), Int. J. Biol. Macromol., 48, 423-431.
[Verlotta 2014] Verlotta, A.; Trono, D. Expression, purification and refolding of active durum wheat (Triticum durum Desf.) secretory phospholipase A2 from inclusion bodies of Escherichia coli (2014), Protein Expr. Purif., 101, 28-36.
[Feng 2000] Feng, V.; Joh, Y.; Ishikawa, K.; Ishida, H.; Ando, S.; Yamagaki, T.; Nakanishi, H.; Cao, S.; Matsui, I.; Kosugi, Y. Thermophilic phospholipase A2 in the cytosolic fraction from the archaeon Pyrococcus horikoshii (2000), J. Am. Oil Chem. Soc., 77, 1147-1152 .
[Naini 2016] Naini, S.M.; Choukroun, G.J.; Ryan, J.R.; Hentschel, D.M.; Shah, J.V.; Bonventre, J.V. Cytosolic phospholipase A2alpha regulates G1 progression through modulating FOXO1 activity (2016), FASEB J., 30, 1155-1170 .
[Kotani 2016] Kotani, S.; Izawa, S.; Komai, N.; Takayanagi, A.; Arioka, M. Mitochondria-localized phospholipase A2, AoPlaA, in Aspergillus oryzae displays phosphatidylethanolamine-specific activity and is involved in the maintenance of mitochondrial phospholipid composition (2016), Fungal Genet. Biol., 96, 1-11 .
[Nakamura 2015] Nakamura, H.; Wakita, S.; Yasufuku, K.; Makiyama, T.; Waraya, M.; Hashimoto, N.; Murayama, T. Sphingomyelin regulates the activity of secretory phospholipase A2 in the plasma membrane (2015), J. Cell. Biochem., 116, 1898-1907 .
[Fisher 2018] Fisher, A.B. The phospholipase A2 activity of peroxiredoxin 6 (2018), J. Lipid Res., 59, 1132-1147 .